MNXR204105: reaction in the MetaNetX namespace

Reaction: 6-(alpha-D-glucosaminyl)-1-phosphatidyl-1D-myo-inositol (MNXM1563998) + acetate (MNXM26) = N-[(2R,3R,4R,5S,6R)-2-{[(1R,2R,3R,4R,5R,6S)-2-({[2,3-bis(acetyloxy)propoxy](hydroxy)phosphoryl}oxy)-3,4,5,6-tetrahydroxycyclohexyl]oxy}-4,5-dihydroxy-6-(hydroxymethyl)oxan-3-yl]ethanimidic acid (MNXM741480) + H2O (WATER)
Not balanced or not checked.
Compounds:
- 6-(alpha-D-glucosaminyl)-1-phosphatidyl-1D-myo-inositol (MNXM1563998; vmhM:gpail_hs), C17H28NO17P*2, charge 0, SMILES [*]C(=O)OC[C@H](COP(=O)(O)O[C@@H]1[C@H](O)[C@H](O)[C@@H](O)[C@H](O)[C@H]1O[C@H]1O[C@H](CO)[C@@H](O)[C@H](O)[C@H]1N)OC([*])=O
- acetate (MNXM26; chebi:30089), C2H3O2, charge -1, SMILES CC(=O)[O-]
- N-[(2R,3R,4R,5S,6R)-2-{[(1R,2R,3R,4R,5R,6S)-2-({[2,3-bis(acetyloxy)propoxy](hydroxy)phosphoryl}oxy)-3,4,5,6-tetrahydroxycyclohexyl]oxy}-4,5-dihydroxy-6-(hydroxymethyl)oxan-3-yl]ethanimidic acid (MNXM741480; chebi:184369), C21H36NO18P, charge 0, SMILES CC(=O)N[C@H]1[C@@H](O[C@@H]2[C@@H](O)[C@H](O)[C@@H](O)[C@@H](O)[C@H]2OP(=O)(O)OCC(COC(C)=O)OC(C)=O)O[C@H](CO)[C@@H](O)[C@@H]1O
- H2O (WATER; mnx:WATER), H2O, charge 0, SMILES [H]O[H]

The same reaction in each source database:
- VMH ACGPID: Water + 6-(N-acetyl-alpha-D-glucosaminyl)-1-phosphatidyl-1D-myo-inositol(1-) => Acetate + 6-(alpha-D-glucosaminyl)-1-phosphatidyl-1D-myo-inositol
- VMH HMR_7186: Water + 6-(N-acetyl-alpha-D-glucosaminyl)-1-phosphatidyl-1D-myo-inositol(1-) => Acetate + 6-(alpha-D-glucosaminyl)-1-phosphatidyl-1D-myo-inositol
